Peptidyl-lysine modification to peptidyl-hypusine (Dmel)
GO-CAM causal activity model. Organism: Drosophila melanogaster.

Activities:
1. deoxyhypusine synthase activity, enabled by Dhps [mutant phenotype: PMID 33852845]
   L-lysinium residue + spermidine(3+) + eEF5 => deoxyhypusine(2+) residue [PMID 19546244, PMID 33852845]
   occurs in: cytoplasm [GO_REF:0000033]
   part of: peptidyl-hypusine biosynthetic process [PMID 33852845]

2. deoxyhypusine monooxygenase activity, enabled by nero [genetic interaction: PMID 19546244]
   deoxyhypusine(2+) residue + eEF5 => hypusine(2+) residue [PMID 19546244]
   occurs in: extrinsic component of endoplasmic reticulum membrane [PMID 19546244]
   part of: peptidyl-hypusine biosynthetic process [PMID 19546244]

Gene products: Dhps, eEF5, nero